GAS8: pathway-derived functional interactions
Reactome functional interaction network. Organism: Homo sapiens.

- GAS8 is functionally linked, without direction, to [same reaction] ARRB1, ARRB2, BOC, CDON, GAS1, KIF3A, PTCH1, SHH, SMO.